Proctor2010 - UCHL1 Protein Aggregation (BioModels BIOMD0000000293) (part 2 of 2)

Organism: Homo sapiens
Publication: PMID 20949132
Annotated as: GO:0004843, GO:0070841, GO:0032435, KEGG ko05012, DOID:1289

This a model from the article:
Modelling the Role of UCH-L1 on Protein Aggregation in Age-Related Neurodegeneration.
Proctor CJ, Tangeman PJ, Ardley HC. PLoS One. 2010 Oct 6;5(10):e13175 20949132 ,
Abstract:
Overexpression of the de-ubiquitinating enzyme UCH-L1 leads to inclusion formation in response to proteasome impairment. These inclusions contain components of the ubiquitin-proteasome system and α-synuclein confirming that the ubiquitin-proteasome system plays an important role in protein aggregation. The processes involved are very complex and so we have chosen to take a systems biology approach to examine the system whereby we combine mathematical modelling with experiments in an iterative process. The experiments show that cells are very heterogeneous with respect to inclusion formation and so we use stochastic simulation. The model shows that the variability is partly due to stochastic effects but also depends on protein expression levels of UCH-L1 within cells. The model also indicates that the aggregation process can start even before any proteasome inhibition is present, but that proteasome inhibition greatly accelerates aggregation progression. This leads to less efficient protein degradation and hence more aggregation suggesting that there is a vicious cycle. However, proteasome inhibition may not necessarily be the initiating event. Our combined modelling and experimental approach show that stochastic effects play an important role in the aggregation process and could explain the variability in the age of disease onset. Furthermore, our model provides a valuable tool, as it can be easily modified and extended to incorporate new experimental data, test hypotheses and make testable predictions.

142. SUBDegradationUb6: SUB_misfolded_Ub6_Proteasome + ATP => 6 Ub + Proteasome + ADP
   rate = kactProt * SUB_misfolded_Ub6_Proteasome * kproteff * ATP / (5000 + ATP)
143. SUBDegradationUb7: SUB_misfolded_Ub7_Proteasome + ATP => 7 Ub + Proteasome + ADP
   rate = kactProt * SUB_misfolded_Ub7_Proteasome * kproteff * ATP / (5000 + ATP)
144. SUBDegradationUb8: SUB_misfolded_Ub8_Proteasome + ATP => 8 Ub + Proteasome + ADP
   rate = kactProt * SUB_misfolded_Ub8_Proteasome * kproteff * ATP / (5000 + ATP)
145. asynSynthesis1: Source => asyn
   rate = ksynasyn * Source
146. asynProt20Sbinding: asyn + Proteasome => asyn_Proteasome
   rate = kbinasynProt * asyn * Proteasome
147. asynProt20Sdegradation: asyn_Proteasome => Proteasome
   rate = kdegasynProt * kproteff * asyn_Proteasome
148. asynLamp2aBinding: asyn + Lamp2a => asyn_Lamp2a
   rate = kbinasynLamp2a * asyn * Lamp2a
149. asynCMAdegradation: asyn_Lamp2a => Lamp2a
   rate = kCMAasyn * asyn_Lamp2a
150. asynDamage: asyn + ROS => asyn_dam + ROS
   rate = kdamasyn * ROS * asyn
151. asyn_damParkinBinding: asyn_dam + Parkin => Parkin_asyn_dam
   rate = kbinasynParkin * asyn_dam * Parkin
152. asyn_damParkinRelease: Parkin_asyn_dam => asyn_dam + Parkin
   rate = krelasynParkin * Parkin_asyn_dam
153. AsynMonoubiquitination: E2_Ub + Parkin_asyn_dam => Parkin_asyn_dam_Ub + E2
   rate = kmonoUb * E2_Ub * Parkin_asyn_dam
154. AsynPolyubiquitination1: Parkin_asyn_dam_Ub + E2_Ub => Parkin_asyn_dam_Ub2 + E2
   rate = kpolyUb * Parkin_asyn_dam_Ub * E2_Ub
155. AsynPolyubiquitination2: Parkin_asyn_dam_Ub2 + E2_Ub => Parkin_asyn_dam_Ub3 + E2
   rate = kpolyUb * Parkin_asyn_dam_Ub2 * E2_Ub
156. AsynPolyubiquitination3: Parkin_asyn_dam_Ub3 + E2_Ub => Parkin_asyn_dam_Ub4 + E2
   rate = kpolyUb * Parkin_asyn_dam_Ub3 * E2_Ub
157. AsynPolyubiquitination4: Parkin_asyn_dam_Ub4 + E2_Ub => Parkin_asyn_dam_Ub5 + E2
   rate = kpolyUb * Parkin_asyn_dam_Ub4 * E2_Ub
158. AsynPolyubiquitination5: Parkin_asyn_dam_Ub5 + E2_Ub => Parkin_asyn_dam_Ub6 + E2
   rate = kpolyUb * Parkin_asyn_dam_Ub5 * E2_Ub
159. AsynPolyubiquitination6: Parkin_asyn_dam_Ub6 + E2_Ub => Parkin_asyn_dam_Ub7 + E2
   rate = kpolyUb * Parkin_asyn_dam_Ub6 * E2_Ub
160. AsynPolyubiquitination7: Parkin_asyn_dam_Ub7 + E2_Ub => Parkin_asyn_dam_Ub8 + E2
   rate = kpolyUb * Parkin_asyn_dam_Ub7 * E2_Ub
161. AsynDUBbindingUb8: Parkin_asyn_dam_Ub8 + DUB => Parkin_asyn_dam_Ub8_DUB
   rate = kbinasynDUB * Parkin_asyn_dam_Ub8 * DUB
162. AsynDUBbindingUb7: Parkin_asyn_dam_Ub7 + DUB => Parkin_asyn_dam_Ub7_DUB
   rate = kbinasynDUB * Parkin_asyn_dam_Ub7 * DUB
163. AsynDUBbindingUb6: Parkin_asyn_dam_Ub6 + DUB => Parkin_asyn_dam_Ub6_DUB
   rate = kbinasynDUB * Parkin_asyn_dam_Ub6 * DUB
164. AsynDUBbindingUb5: Parkin_asyn_dam_Ub5 + DUB => Parkin_asyn_dam_Ub5_DUB
   rate = kbinasynDUB * Parkin_asyn_dam_Ub5 * DUB
165. AsynDUBbindingUb4: Parkin_asyn_dam_Ub4 + DUB => Parkin_asyn_dam_Ub4_DUB
   rate = kbinasynDUB * Parkin_asyn_dam_Ub4 * DUB
166. AsynDUBbindingUb3: Parkin_asyn_dam_Ub3 + DUB => Parkin_asyn_dam_Ub3_DUB
   rate = kbinasynDUB * Parkin_asyn_dam_Ub3 * DUB
167. AsynDUBbindingUb2: Parkin_asyn_dam_Ub2 + DUB => Parkin_asyn_dam_Ub2_DUB
   rate = kbinasynDUB * Parkin_asyn_dam_Ub2 * DUB
168. AsynDUBbindingUb1: Parkin_asyn_dam_Ub + DUB => Parkin_asyn_dam_Ub_DUB
   rate = kbinasynDUB * Parkin_asyn_dam_Ub * DUB
169. AsynDeubiquitinationUb8: Parkin_asyn_dam_Ub8_DUB => Parkin_asyn_dam_Ub7_DUB + Ub
   rate = kactDUB * Parkin_asyn_dam_Ub8_DUB
170. AsynDeubiquitinationUb7: Parkin_asyn_dam_Ub7_DUB => Parkin_asyn_dam_Ub6_DUB + Ub
   rate = kactDUB * Parkin_asyn_dam_Ub7_DUB
171. AsynDeubiquitinationUb6: Parkin_asyn_dam_Ub6_DUB => Parkin_asyn_dam_Ub5_DUB + Ub
   rate = kactDUB * Parkin_asyn_dam_Ub6_DUB
172. AsynDeubiquitinationUb5: Parkin_asyn_dam_Ub5_DUB => Parkin_asyn_dam_Ub4_DUB + Ub
   rate = kactDUB * Parkin_asyn_dam_Ub5_DUB
173. AsynDeubiquitinationUb4: Parkin_asyn_dam_Ub4_DUB => Parkin_asyn_dam_Ub3_DUB + Ub
   rate = kactDUB * Parkin_asyn_dam_Ub4_DUB
174. AsynDeubiquitinationUb3: Parkin_asyn_dam_Ub3_DUB => Parkin_asyn_dam_Ub2_DUB + Ub
   rate = kactDUB * Parkin_asyn_dam_Ub3_DUB
175. AsynDeubiquitinationUb2: Parkin_asyn_dam_Ub2_DUB => Parkin_asyn_dam_Ub_DUB + Ub
   rate = kactDUB * Parkin_asyn_dam_Ub2_DUB
176. AsynDeubiquitinationUb1: Parkin_asyn_dam_Ub_DUB => Parkin_asyn_dam + DUB + Ub
   rate = kactDUB * Parkin_asyn_dam_Ub_DUB
177. AsynProteasomeBindingUb4: Parkin_asyn_dam_Ub4 + Proteasome => asyn_dam_Ub4_Proteasome + Parkin
   rate = kbinProt * Parkin_asyn_dam_Ub4 * Proteasome
178. AsynProteasomeBindingUb5: Parkin_asyn_dam_Ub5 + Proteasome => asyn_dam_Ub5_Proteasome + Parkin
   rate = kbinProt * Parkin_asyn_dam_Ub5 * Proteasome
179. AsynProteasomeBindingUb6: Parkin_asyn_dam_Ub6 + Proteasome => asyn_dam_Ub6_Proteasome + Parkin
   rate = kbinProt * Parkin_asyn_dam_Ub6 * Proteasome
180. AsynProteasomeBindingUb7: Parkin_asyn_dam_Ub7 + Proteasome => asyn_dam_Ub7_Proteasome + Parkin
   rate = kbinProt * Parkin_asyn_dam_Ub7 * Proteasome
181. AsynProteasomeBindingUb8: Parkin_asyn_dam_Ub8 + Proteasome => asyn_dam_Ub8_Proteasome + Parkin
   rate = kbinProt * Parkin_asyn_dam_Ub8 * Proteasome
182. DeubiquitinationBoundasyn_damUb8: asyn_dam_Ub8_Proteasome + DUB => asyn_dam_Ub7_Proteasome + Ub + DUB
   rate = kactDUBProt * asyn_dam_Ub8_Proteasome * DUB
183. DeubiquitinationBoundasynDamUb7: asyn_dam_Ub7_Proteasome + DUB => asyn_dam_Ub6_Proteasome + Ub + DUB
   rate = kactDUBProt * asyn_dam_Ub7_Proteasome * DUB
184. DeubiquitinationBoundasynDamUb6: asyn_dam_Ub6_Proteasome + DUB => asyn_dam_Ub5_Proteasome + Ub + DUB
   rate = kactDUBProt * asyn_dam_Ub6_Proteasome * DUB
185. DeubiquitinationBoundasynDamUb5: asyn_dam_Ub5_Proteasome + DUB => asyn_dam_Ub4_Proteasome + Ub + DUB
   rate = kactDUBProt * asyn_dam_Ub5_Proteasome * DUB
186. DeubiquitinationBoundasynDamUb4: asyn_dam_Ub4_Proteasome + DUB => asyn_dam + Proteasome + 4 Ub + DUB
   rate = kactDUBProt * asyn_dam_Ub4_Proteasome * DUB
187. AsynProteasomeActivityUb4: asyn_dam_Ub4_Proteasome + ATP => 4 Ub + Proteasome + ADP
   rate = kactProt * kproteff * asyn_dam_Ub4_Proteasome * ATP / (5000 + ATP)
188. AsynDegradationUb5: asyn_dam_Ub5_Proteasome + ATP => 5 Ub + Proteasome + ADP
   rate = kactProt * kproteff * asyn_dam_Ub5_Proteasome * ATP / (5000 + ATP)
189. AsynDegradationUb6: asyn_dam_Ub6_Proteasome + ATP => 6 Ub + Proteasome + ADP
   rate = kactProt * kproteff * asyn_dam_Ub6_Proteasome * ATP / (5000 + ATP)
190. AsynDegradationUb7: asyn_dam_Ub7_Proteasome + ATP => 7 Ub + Proteasome + ADP
   rate = kactProt * kproteff * asyn_dam_Ub7_Proteasome * ATP / (5000 + ATP)
191. AsynDegradationUb8: asyn_dam_Ub8_Proteasome + ATP => 8 Ub + Proteasome + ADP
   rate = kactProt * kproteff * asyn_dam_Ub8_Proteasome * ATP / (5000 + ATP)
192. Aggregationasyn1: 2 asyn => AggA1
   rate = kaggasyn1 * asyn * (asyn - 1) * 0.5
193. Aggregationasyn2: asyn + AggA1 => AggA2
   rate = kaggasyn2 * asyn * AggA1
194. Aggregationasyn3: asyn + AggA2 => AggA3
   rate = kaggasyn2 * asyn * AggA2
195. Aggregationasyn4: asyn + AggA3 => AggA4
   rate = kaggasyn2 * asyn * AggA3
196. Aggregationasyn5: asyn + AggA4 => AggA5
   rate = kaggasyn2 * asyn * AggA4
197. DisAggregationasyn1: AggA5 => AggA4 + asyn
   rate = kdisaggasyn5 * AggA5
198. DisAggregationasyn2: AggA4 => AggA3 + asyn
   rate = kdisaggasyn4 * AggA4
199. DisAggregationasyn3: AggA3 => AggA2 + asyn
   rate = kdisaggasyn3 * AggA3
200. DisAggregationasyn4: AggA2 => AggA1 + asyn
   rate = kdisaggasyn2 * AggA2
201. DisAggregationasyn5: AggA1 => 2 asyn
   rate = kdisaggasyn1 * AggA1
202. AggA1ProteasomeInhibition: AggA1 + Proteasome => AggP_Proteasome
   rate = kbinAggProt * AggA1 * Proteasome
203. AggA2ProteasomeInhibition: AggA2 + Proteasome => AggP_Proteasome
   rate = kbinAggProt * AggA2 * Proteasome
204. AggA3ProteasomeInhibition: AggA3 + Proteasome => AggP_Proteasome
   rate = kbinAggProt * AggA3 * Proteasome
205. AggA4ProteasomeInhibition: AggA4 + Proteasome => AggP_Proteasome
   rate = kbinAggProt * AggA4 * Proteasome
206. AggA5ProteasomeInhibition: AggA5 + Proteasome => AggP_Proteasome
   rate = kbinAggProt * AggA5 * Proteasome
207. AsynInclusionFormation: asyn + AggA5 => SeqAggP + 7 aggasyn
   rate = kaggasyn2 * asyn * AggA5
208. AsynInclusionGrowth: SeqAggP + asyn => 2 SeqAggP + aggasyn
   rate = kigrowth1 * SeqAggP * asyn
209. ROSgenerationSmallAggA1: AggA1 => AggA1 + ROS
   rate = kgenROSAggP * AggA1
210. ROSgenerationSmallAggA2: AggA2 => AggA2 + ROS
   rate = kgenROSAggP * AggA2
211. ROSgenerationSmallAggA3: AggA3 => AggA3 + ROS
   rate = kgenROSAggP * AggA3
212. ROSgenerationSmallAggA4: AggA4 => AggA4 + ROS
   rate = kgenROSAggP * AggA4
213. ROSgenerationSmallAggA5: AggA5 => AggA5 + ROS
   rate = kgenROSAggP * AggA5
214. AggregationAsynDam1: 2 asyn_dam => AggD1
   rate = kagg1dam * asyn_dam * (asyn_dam - 1) * 0.5
215. AggregationAsynDam2: asyn_dam + AggD1 => AggD2
   rate = kagg2dam * asyn_dam * AggD1
216. AggregationAsynDam3: asyn_dam + AggD2 => AggD3
   rate = kagg2dam * asyn_dam * AggD2
217. AggregationAsynDam4: asyn_dam + AggD3 => AggD4
   rate = kagg2dam * asyn_dam * AggD3
218. AggregationAsynDam5: asyn_dam + AggD4 => AggD5
   rate = kagg2dam * asyn_dam * AggD4
219. DisaggregationAsynDam1: AggD5 => AggD4 + asyn_dam
   rate = kdisaggasyndam5 * AggD5
220. DisaggregationAsynDam2: AggD4 => AggD3 + asyn_dam
   rate = kdisaggasyndam4 * AggD4
221. DisaggregationAsynDam3: AggD3 => AggD2 + asyn_dam
   rate = kdisaggasyndam3 * AggD3
222. DisaggregationAsynDam4: AggD2 => AggD1 + asyn_dam
   rate = kdisaggasyndam2 * AggD2
223. DisaggregationAsynDam5: AggD1 => 2 asyn_dam
   rate = kdisaggasyndam1 * AggD1
224. AggD1ProteasomeInhibition: AggD1 + Proteasome => AggP_Proteasome
   rate = kbinAggProt * AggD1 * Proteasome
225. AggD2ProteasomeInhibition: AggD2 + Proteasome => AggP_Proteasome
   rate = kbinAggProt * AggD2 * Proteasome
226. AggD3ProteasomeInhibition: AggD3 + Proteasome => AggP_Proteasome
   rate = kbinAggProt * AggD3 * Proteasome
227. AggD4ProteasomeInhibition: AggD4 + Proteasome => AggP_Proteasome
   rate = kbinAggProt * AggD4 * Proteasome
228. AggD5ProteasomeInhibition: AggD5 + Proteasome => AggP_Proteasome
   rate = kbinAggProt * AggD5 * Proteasome
229. AsynDamInclusionFormation: asyn_dam + AggD5 => SeqAggP + 7 aggasyndam
   rate = kagg2dam * asyn_dam * AggD5
230. AsynDamInclusionGrowth1: SeqAggP + asyn_dam => 2 SeqAggP + aggasyndam
   rate = kigrowth1 * SeqAggP * asyn_dam
231. AsynDamInclusionGrowth2: SeqAggP + Parkin_asyn_dam => 2 SeqAggP + aggasyndam + aggParkin
   rate = kigrowth2 * SeqAggP * Parkin_asyn_dam
232. AsynDamInclusionGrowth3: SeqAggP + Parkin_asyn_dam_Ub => 2 SeqAggP + aggasyndam + aggUb + aggParkin
   rate = kigrowth2 * SeqAggP * Parkin_asyn_dam_Ub
233. AsynDamInclusionGrowth4: SeqAggP + Parkin_asyn_dam_Ub2 => 2 SeqAggP + aggasyndam + 2 aggUb + aggParkin
   rate = kigrowth2 * SeqAggP * Parkin_asyn_dam_Ub2
234. AsynDamInclusionGrowth5: SeqAggP + Parkin_asyn_dam_Ub3 => 2 SeqAggP + aggasyndam + 3 aggUb + aggParkin
   rate = kigrowth2 * SeqAggP * Parkin_asyn_dam_Ub3
235. AsynDamInclusionGrowth6: SeqAggP + Parkin_asyn_dam_Ub4 => 2 SeqAggP + aggasyndam + 4 aggUb + aggParkin
   rate = kigrowth2 * SeqAggP * Parkin_asyn_dam_Ub4
236. AsynDamInclusionGrowth7: SeqAggP + Parkin_asyn_dam_Ub5 => 2 SeqAggP + aggasyndam + 5 aggUb + aggParkin
   rate = kigrowth2 * SeqAggP * Parkin_asyn_dam_Ub5
237. AsynDamInclusionGrowth8: SeqAggP + Parkin_asyn_dam_Ub6 => 2 SeqAggP + aggasyndam + 6 aggUb + aggParkin
   rate = kigrowth2 * SeqAggP * Parkin_asyn_dam_Ub6
238. AsynDamInclusionGrowth9: SeqAggP + Parkin_asyn_dam_Ub7 => 2 SeqAggP + aggasyndam + 7 aggUb + aggParkin
   rate = kigrowth2 * SeqAggP * Parkin_asyn_dam_Ub7
239. AsynDamInclusionGrowth10: SeqAggP + Parkin_asyn_dam_Ub8 => 2 SeqAggP + aggasyndam + 8 aggUb + aggParkin
   rate = kigrowth2 * SeqAggP * Parkin_asyn_dam_Ub8
240. AsynDamInclusionGrowth11: SeqAggP + Parkin_asyn_dam_Ub_DUB => 2 SeqAggP + aggasyndam + aggUb + aggParkin
   rate = kigrowth2 * SeqAggP * Parkin_asyn_dam_Ub_DUB
241. AsynDamInclusionGrowth12: SeqAggP + Parkin_asyn_dam_Ub2_DUB => 2 SeqAggP + aggasyndam + 2 aggUb + aggParkin
   rate = kigrowth2 * SeqAggP * Parkin_asyn_dam_Ub2_DUB
242. AsynDamInclusionGrowth13: SeqAggP + Parkin_asyn_dam_Ub3_DUB => 2 SeqAggP + aggasyndam + 3 aggUb + aggParkin
   rate = kigrowth2 * SeqAggP * Parkin_asyn_dam_Ub3_DUB
243. AsynDamInclusionGrowth14: SeqAggP + Parkin_asyn_dam_Ub4_DUB => 2 SeqAggP + aggasyndam + 4 aggUb + aggParkin
   rate = kigrowth2 * SeqAggP * Parkin_asyn_dam_Ub4_DUB
244. AsynDamInclusionGrowth15: SeqAggP + Parkin_asyn_dam_Ub5_DUB => 2 SeqAggP + aggasyndam + 5 aggUb + aggParkin
   rate = kigrowth2 * SeqAggP * Parkin_asyn_dam_Ub5_DUB
245. AsynDamInclusionGrowth16: SeqAggP + Parkin_asyn_dam_Ub6_DUB => 2 SeqAggP + aggasyndam + 6 aggUb + aggParkin
   rate = kigrowth2 * SeqAggP * Parkin_asyn_dam_Ub6_DUB
246. AsynDamInclusionGrowth17: SeqAggP + Parkin_asyn_dam_Ub7_DUB => 2 SeqAggP + aggasyndam + 7 aggUb + aggParkin
   rate = kigrowth2 * SeqAggP * Parkin_asyn_dam_Ub7_DUB
247. AsynDamInclusionGrowth18: SeqAggP + Parkin_asyn_dam_Ub8_DUB => 2 SeqAggP + aggasyndam + 8 aggUb + aggParkin
   rate = kigrowth2 * SeqAggP * Parkin_asyn_dam_Ub8_DUB
248. ROSgenerationSmallAggD1: AggD1 => AggD1 + ROS
   rate = kgenROSAggP * AggD1
249. ROSgenerationSmallAggD2: AggD2 => AggD2 + ROS
   rate = kgenROSAggP * AggD2
250. ROSgenerationSmallAggD3: AggD3 => AggD3 + ROS
   rate = kgenROSAggP * AggD3
251. ROSgenerationSmallAggD4: AggD4 => AggD4 + ROS
   rate = kgenROSAggP * AggD4
252. ROSgenerationSmallAggD5: AggD5 => AggD5 + ROS
   rate = kgenROSAggP * AggD5
253. AggregationUCHL1Dam1: 2 UCHL1_damaged => AggU1
   rate = kagg1dam * UCHL1_damaged * (UCHL1_damaged - 1) * 0.5
254. AggregationUCHL1Dam2: UCHL1_damaged + AggU1 => AggU2
   rate = kagg2dam * UCHL1_damaged * AggU1
255. AggregationUCHL1Dam3: UCHL1_damaged + AggU2 => AggU3
   rate = kagg2dam * UCHL1_damaged * AggU2
256. AggregationUCHL1Dam4: UCHL1_damaged + AggU3 => AggU4
   rate = kagg2dam * UCHL1_damaged * AggU3
257. AggregationUCHL1Dam5: UCHL1_damaged + AggU4 => AggU5
   rate = kagg2dam * UCHL1_damaged * AggU4
258. DisaggregationUCHL1Dam1: AggU5 => AggU4 + UCHL1_damaged
   rate = kdisagguchl1dam5 * AggU5
259. DisaggregationUCHL1Dam2: AggU4 => AggU3 + UCHL1_damaged
   rate = kdisagguchl1dam4 * AggU4
260. DisaggregationUCHL1Dam3: AggU3 => AggU2 + UCHL1_damaged
   rate = kdisagguchl1dam3 * AggU3
261. DisaggregationUCHL1Dam4: AggU2 => AggU1 + UCHL1_damaged
   rate = kdisagguchl1dam2 * AggU2
262. DisaggregationUCHL1Dam5: AggU1 => 2 UCHL1_damaged
   rate = kdisagguchl1dam1 * AggU1
263. AggU1ProteasomeInhibition: AggU1 + Proteasome => AggP_Proteasome
   rate = kbinAggProt * AggU1 * Proteasome
264. AggU2ProteasomeInhibition: AggU2 + Proteasome => AggP_Proteasome
   rate = kbinAggProt * AggU2 * Proteasome
265. AggU3ProteasomeInhibition: AggU3 + Proteasome => AggP_Proteasome
   rate = kbinAggProt * AggU3 * Proteasome
266. AggU4ProteasomeInhibition: AggU4 + Proteasome => AggP_Proteasome
   rate = kbinAggProt * AggU4 * Proteasome
267. AggU5ProteasomeInhibition: AggU5 + Proteasome => AggP_Proteasome
   rate = kbinAggProt * AggU5 * Proteasome
268. UCHL1DamInclusionFormation: UCHL1_damaged + AggU5 => SeqAggP + 7 aggUchl1dam
   rate = kagg2dam * UCHL1_damaged * AggU5
269. UCHL1DamagedSequestering: SeqAggP + UCHL1_damaged => 2 SeqAggP + aggUchl1dam
   rate = kigrowth1 * SeqAggP * UCHL1_damaged
270. UCHL1DamagedLamp2aSequestering: SeqAggP + Lamp2a_UCHL1_damaged => 2 SeqAggP + aggUchl1dam
   rate = kigrowth1 * SeqAggP * Lamp2a_UCHL1_damaged
271. ROSgenerationSmallAggU1: AggU1 => AggU1 + ROS
   rate = kgenROSAggP * AggU1
272. ROSgenerationSmallAggU2: AggU2 => AggU2 + ROS
   rate = kgenROSAggP * AggU2
273. ROSgenerationSmallAggU3: AggU3 => AggU3 + ROS
   rate = kgenROSAggP * AggU3
274. ROSgenerationSmallAggU4: AggU4 => AggU4 + ROS
   rate = kgenROSAggP * AggU4
275. ROSgenerationSmallAggU5: AggU5 => AggU5 + ROS
   rate = kgenROSAggP * AggU5
276. SUBAggregation1: 2 SUB_misfolded => AggS1
   rate = kaggSUB1 * SUB_misfolded * (SUB_misfolded - 1) * 0.5
277. SUBAggregation2: SUB_misfolded + AggS1 => AggS2
   rate = kaggSUB2 * SUB_misfolded * AggS1
278. SUBAggregation3: SUB_misfolded + AggS2 => AggS3
   rate = kaggSUB2 * SUB_misfolded * AggS2
279. SUBAggregation4: SUB_misfolded + AggS3 => AggS4
   rate = kaggSUB2 * SUB_misfolded * AggS3
280. SUBAggregation5: SUB_misfolded + AggS4 => AggS5
   rate = kaggSUB2 * SUB_misfolded * AggS4
281. SUBDisaggregation1: AggS5 => AggS4 + SUB_misfolded
   rate = kdisaggSUB5 * AggS5
282. SUBDisaggregation2: AggS4 => AggS3 + SUB_misfolded
   rate = kdisaggSUB4 * AggS4
283. SUBDisaggregation3: AggS3 => AggS2 + SUB_misfolded
   rate = kdisaggSUB3 * AggS3
284. SUBDisaggregation4: AggS2 => AggS1 + SUB_misfolded
   rate = kdisaggSUB2 * AggS2
285. SUBDisaggregation5: AggS1 => 2 SUB_misfolded
   rate = kdisaggSUB1 * AggS1
286. AggS1ProteasomeInhibition: AggS1 + Proteasome => AggP_Proteasome
   rate = kbinAggProt * AggS1 * Proteasome
287. AggS2ProteasomeInhibition: AggS2 + Proteasome => AggP_Proteasome
   rate = kbinAggProt * AggS2 * Proteasome
288. AggS3ProteasomeInhibition: AggS3 + Proteasome => AggP_Proteasome
   rate = kbinAggProt * AggS3 * Proteasome
289. AggS4ProteasomeInhibition: AggS4 + Proteasome => AggP_Proteasome
   rate = kbinAggProt * AggS4 * Proteasome
290. AggS5ProteasomeInhibition: AggS5 + Proteasome => AggP_Proteasome
   rate = kbinAggProt * AggS5 * Proteasome
291. SUBInclusionFormation: AggS5 + SUB_misfolded => SeqAggP + 7 aggSUB
   rate = kaggSUB2 * AggS5 * SUB_misfolded
292. SUBInclusionGrowth0: SeqAggP + SUB_misfolded => 2 SeqAggP + aggSUB
   rate = kigrowth1 * SeqAggP * SUB_misfolded
293. SUBInclusionGrowth1: E3SUB_SUB_misfolded + SeqAggP => 2 SeqAggP + aggSUB
   rate = kigrowth2 * E3SUB_SUB_misfolded * SeqAggP
294. SUBInclusionGrowth2: E3SUB_SUB_misfolded_Ub + SeqAggP => 2 SeqAggP + aggSUB + aggUb
   rate = kigrowth2 * E3SUB_SUB_misfolded_Ub * SeqAggP
295. SUBInclusionGrowth3: E3SUB_SUB_misfolded_Ub2 + SeqAggP => 2 SeqAggP + aggSUB + 2 aggUb
   rate = kigrowth2 * E3SUB_SUB_misfolded_Ub2 * SeqAggP
296. SUBInclusionGrowth4: E3SUB_SUB_misfolded_Ub3 + SeqAggP => 2 SeqAggP + aggSUB + 3 aggUb
   rate = kigrowth2 * E3SUB_SUB_misfolded_Ub3 * SeqAggP
297. SUBInclusionGrowth5: E3SUB_SUB_misfolded_Ub4 + SeqAggP => 2 SeqAggP + aggSUB + 4 aggUb
   rate = kigrowth2 * E3SUB_SUB_misfolded_Ub4 * SeqAggP
298. SUBInclusionGrowth6: E3SUB_SUB_misfolded_Ub5 + SeqAggP => 2 SeqAggP + aggSUB + 5 aggUb
   rate = kigrowth2 * E3SUB_SUB_misfolded_Ub5 * SeqAggP
299. SUBInclusionGrowth7: E3SUB_SUB_misfolded_Ub6 + SeqAggP => 2 SeqAggP + aggSUB + 6 aggUb
   rate = kigrowth2 * E3SUB_SUB_misfolded_Ub6 * SeqAggP
300. SUBInclusionGrowth8: E3SUB_SUB_misfolded_Ub7 + SeqAggP => 2 SeqAggP + aggSUB + 7 aggUb
   rate = kigrowth2 * E3SUB_SUB_misfolded_Ub7 * SeqAggP
301. SUBInclusionGrowth9: E3SUB_SUB_misfolded_Ub8 + SeqAggP => 2 SeqAggP + aggSUB + 8 aggUb
   rate = kigrowth2 * E3SUB_SUB_misfolded_Ub8 * SeqAggP
302. SUBInclusionGrowth10: E3SUB_SUB_misfolded_Ub_UCHL1 + SeqAggP => 2 SeqAggP + aggSUB + aggUchl1 + aggUb
   rate = kigrowth2 * E3SUB_SUB_misfolded_Ub_UCHL1 * SeqAggP
303. SUBInclusionGrowth11: E3SUB_SUB_misfolded_Ub2_UCHL1 + SeqAggP => 2 SeqAggP + aggSUB + aggUchl1 + 2 aggUb
   rate = kigrowth2 * E3SUB_SUB_misfolded_Ub2_UCHL1 * SeqAggP
304. SUBInclusionGrowth12: E3SUB_SUB_misfolded_Ub3_UCHL1 + SeqAggP => 2 SeqAggP + aggSUB + aggUchl1 + 3 aggUb
   rate = kigrowth2 * E3SUB_SUB_misfolded_Ub3_UCHL1 * SeqAggP
305. SUBInclusionGrowth13: E3SUB_SUB_misfolded_Ub4_UCHL1 + SeqAggP => 2 SeqAggP + aggSUB + aggUchl1 + 4 aggUb
   rate = kigrowth2 * E3SUB_SUB_misfolded_Ub4_UCHL1 * SeqAggP
306. SUBInclusionGrowth14: E3SUB_SUB_misfolded_Ub5_UCHL1 + SeqAggP => 2 SeqAggP + aggSUB + aggUchl1 + 5 aggUb
   rate = kigrowth2 * E3SUB_SUB_misfolded_Ub5_UCHL1 * SeqAggP
307. SUBInclusionGrowth15: E3SUB_SUB_misfolded_Ub6_UCHL1 + SeqAggP => 2 SeqAggP + aggSUB + aggUchl1 + 6 aggUb
   rate = kigrowth2 * E3SUB_SUB_misfolded_Ub6_UCHL1 * SeqAggP
308. SUBInclusionGrowth16: E3SUB_SUB_misfolded_Ub7_UCHL1 + SeqAggP => 2 SeqAggP + aggSUB + aggUchl1 + 7 aggUb
   rate = kigrowth2 * E3SUB_SUB_misfolded_Ub7_UCHL1 * SeqAggP
309. SUBInclusionGrowth17: E3SUB_SUB_misfolded_Ub8_UCHL1 + SeqAggP => 2 SeqAggP + aggSUB + aggUchl1 + 8 aggUb
   rate = kigrowth2 * E3SUB_SUB_misfolded_Ub8_UCHL1 * SeqAggP
310. ROSgenerationSmallAggS1: AggS1 => AggS1 + ROS
   rate = kgenROSAggP * AggS1
311. ROSgenerationSmallAggS2: AggS2 => AggS2 + ROS
   rate = kgenROSAggP * AggS2
312. ROSgenerationSmallAggS3: AggS3 => AggS3 + ROS
   rate = kgenROSAggP * AggS3
313. ROSgenerationSmallAggS4: AggS4 => AggS4 + ROS
   rate = kgenROSAggP * AggS4
314. ROSgenerationSmallAggS5: AggS5 => AggS5 + ROS
   rate = kgenROSAggP * AggS5
315. radicalFormation: Source => ROS
   rate = kgenROS * Source
316. radicalScavenging: ROS => Sink
   rate = kremROS * ROS

Rules and equations
- Tot_MisP = E3_MisP + E3_MisP_Ub + E3_MisP_Ub_DUB + E3_MisP_Ub2 + E3_MisP_Ub2_DUB + E3_MisP_Ub3 + E3_MisP_Ub3_DUB + E3_MisP_Ub4 + E3_MisP_Ub4_DUB + E3_MisP_Ub5 + E3_MisP_Ub5_DUB + E3_MisP_Ub6 + E3_MisP_Ub6_DUB + E3_MisP_Ub7 + E3_MisP_Ub7_DUB + E3_MisP_Ub8 + E3_MisP_Ub8_DUB + MisP + MisP_Ub4_Proteasome + MisP_Ub5_Proteasome + MisP_Ub6_Proteasome + MisP_Ub7_Proteasome + MisP_Ub8_Proteasome
- Tot_Protein = Tot_MisP + NatP
- Ub_Conjugates = aggUb + 4 * asyn_dam_Ub4_Proteasome + 5 * asyn_dam_Ub5_Proteasome + 6 * asyn_dam_Ub6_Proteasome + 7 * asyn_dam_Ub7_Proteasome + 8 * asyn_dam_Ub8_Proteasome + E1_Ub + E2_Ub + E3_MisP_Ub + E3_MisP_Ub_DUB + 2 * E3_MisP_Ub2 + 2 * E3_MisP_Ub2_DUB + 3 * E3_MisP_Ub3 + 3 * E3_MisP_Ub3_DUB + 4 * E3_MisP_Ub4 + 4 * E3_MisP_Ub4_DUB + 5 * E3_MisP_Ub5 + 5 * E3_MisP_Ub5_DUB + 6 * E3_MisP_Ub6 + 6 * E3_MisP_Ub6_DUB + 7 * E3_MisP_Ub7 + 7 * E3_MisP_Ub7_DUB + 8 * E3_MisP_Ub8 + 8 * E3_MisP_Ub8_DUB + E3SUB_SUB_misfolded_Ub + E3SUB_SUB_misfolded_Ub_UCHL1 + 2 * E3SUB_SUB_misfolded_Ub2 + 2 * E3SUB_SUB_misfolded_Ub2_UCHL1 + 3 * E3SUB_SUB_misfolded_Ub3 + 3 * E3SUB_SUB_misfolded_Ub3_UCHL1 + 4 * E3SUB_SUB_misfolded_Ub4 + 4 * E3SUB_SUB_misfolded_Ub4_UCHL1 + 5 * E3SUB_SUB_misfolded_Ub5 + 5 * E3SUB_SUB_misfolded_Ub5_UCHL1 + 6 * E3SUB_SUB_misfolded_Ub6 + 6 * E3SUB_SUB_misfolded_Ub6_UCHL1 + 7 * E3SUB_SUB_misfolded_Ub7 + 7 * E3SUB_SUB_misfolded_Ub7_UCHL1 + 8 * E3SUB_SUB_misfolded_Ub8 + 8 * E3SUB_SUB_misfolded_Ub8_UCHL1 + E3SUB_SUB_misfolded_Ub_UCHL1 + 4 * MisP_Ub4_Proteasome + 5 * MisP_Ub5_Proteasome + 6 * MisP_Ub6_Proteasome + 7 * MisP_Ub7_Proteasome + 8 * MisP_Ub8_Proteasome + Parkin_asyn_dam_Ub + Parkin_asyn_dam_Ub_DUB + 2 * Parkin_asyn_dam_Ub2 + 2 * Parkin_asyn_dam_Ub2_DUB + 3 * Parkin_asyn_dam_Ub3 + 3 * Parkin_asyn_dam_Ub3_DUB + 4 * Parkin_asyn_dam_Ub4 + 4 * Parkin_asyn_dam_Ub4_DUB + 5 * Parkin_asyn_dam_Ub5 + 5 * Parkin_asyn_dam_Ub5_DUB + 6 * Parkin_asyn_dam_Ub6 + 6 * Parkin_asyn_dam_Ub6_DUB + 7 * Parkin_asyn_dam_Ub7 + 7 * Parkin_asyn_dam_Ub7_DUB + 8 * Parkin_asyn_dam_Ub8 + 8 * Parkin_asyn_dam_Ub8_DUB + 4 * SUB_misfolded_Ub4_Proteasome + 5 * SUB_misfolded_Ub5_Proteasome + 6 * SUB_misfolded_Ub6_Proteasome + 7 * SUB_misfolded_Ub7_Proteasome + 8 * SUB_misfolded_Ub8_Proteasome + Ub_UCHL1 + upregUb
- Tot_Ub = Ub_Conjugates + Ub
- AggP = AggA1 + AggA2 + AggA3 + AggA4 + AggA5 + aggasyn + aggasyndam + AggD1 + AggD2 + AggD3 + AggD4 + AggD5 + aggDUB + aggE3 + aggMisP + AggP1 + AggP2 + AggP3 + AggP4 + AggP5 + aggParkin + AggS1 + AggS2 + AggS3 + AggS4 + AggS5 + aggSUB + AggU1 + AggU2 + AggU3 + AggU4 + AggU5 + aggUb + aggUchl1 + aggUchl1dam
- Tot_asyn_dam = asyn_dam + asyn_dam_Ub4_Proteasome + asyn_dam_Ub5_Proteasome + asyn_dam_Ub6_Proteasome + asyn_dam_Ub7_Proteasome + asyn_dam_Ub8_Proteasome + asyn_dam_Ub4_Proteasome + Parkin_asyn_dam + Parkin_asyn_dam_Ub + Parkin_asyn_dam_Ub_DUB + Parkin_asyn_dam_Ub2 + Parkin_asyn_dam_Ub2_DUB + Parkin_asyn_dam_Ub3 + Parkin_asyn_dam_Ub3_DUB + Parkin_asyn_dam_Ub4 + Parkin_asyn_dam_Ub4_DUB + Parkin_asyn_dam_Ub5 + Parkin_asyn_dam_Ub5_DUB + Parkin_asyn_dam_Ub6 + Parkin_asyn_dam_Ub6_DUB + Parkin_asyn_dam_Ub7 + Parkin_asyn_dam_Ub7_DUB + Parkin_asyn_dam_Ub8 + Parkin_asyn_dam_Ub8_DUB
- Tot_asyn = asyn + asyn_Lamp2a + asyn_Proteasome
- UCHL1_substrate = E3SUB_SUB_misfolded_Ub_UCHL1 + E3SUB_SUB_misfolded_Ub2_UCHL1 + E3SUB_SUB_misfolded_Ub3_UCHL1 + E3SUB_SUB_misfolded_Ub4_UCHL1 + E3SUB_SUB_misfolded_Ub5_UCHL1 + E3SUB_SUB_misfolded_Ub6_UCHL1 + E3SUB_SUB_misfolded_Ub7_UCHL1 + E3SUB_SUB_misfolded_Ub8_UCHL1 + Lamp2a_UCHL1_damaged + Ub_UCHL1 + UCHL1_damaged + UCHL1_damaged_Proteasome + UCHL1_Proteasome
- Tot_UCHL1 = UCHL1 + UCHL1_substrate

Parameters
ksynNatP = 2.4; kmisfold = 4e-05; krefold = 8e-05; kbinMisPE3 = 0.0001; krelMisPE3 = 0.0002; kbinE1Ub = 0.0002; kbinE2Ub = 0.001; kmonoUb = 0.001; kpolyUb = 0.01; kactDUB = 0.0001; kbinProt = 5e-06; kactDUBProt = 1e-06
kactProt = 0.01; kagg1 = 1e-12; kagg2 = 1e-10; kdisagg1 = 1e-08; kdisagg2 = 8e-09; kdisagg3 = 6e-09; kdisagg4 = 4e-09; kdisagg5 = 2e-09; kigrowth1 = 5e-09; kigrowth2 = 5e-09; kbinAggProt = 5e-09; kbinMisPDUB = 2e-07
kgenROS = 0.01; kremROS = 0.001; kubs = 0.009; kubd = 4.4e-09; kubss = 0.1; ksynUCHL1 = 0.022; kbinUCHL1Prot = 4e-10; kdegProtUCHL1 = 0.01; kdegLysUCHL1 = 2.7e-09; kdamUCHL1 = 1e-08; kbinLamp2aUCHL1dam = 1e-05; krelLamp2aUCHL1dam = 5e-05
kdegLysUCHL1dam = 2.7e-09; kbinUbUCHL1 = 3e-06; krelUbUCHL1 = 0.05; kactUchl1 = 0.0001; kbinSUBUCHL1 = 4e-08; ksynSUB = 0.13; kmisfoldSUB = 2e-05; krefoldSUB = 5e-05; kbinE3SUB = 0.0005; krelE3SUB = 0.0002; ksynasyn = 0.028; kbinasynProt = 1.7e-09
kdegasynProt = 0.01; kbinasynLamp2a = 4e-08; kCMAasyn = 0.001; kdamasyn = 5e-08; kbinasynDUB = 2e-07; kbinasynParkin = 0.0001; krelasynParkin = 0.0002; kaggasyn1 = 5e-12; kaggasyn2 = 5e-10; kdisaggasyn1 = 1e-08; kdisaggasyn2 = 8e-09; kdisaggasyn3 = 6e-09
kdisaggasyn4 = 4e-09; kdisaggasyn5 = 2e-09; kgenROSAggP = 2e-05; kagg1dam = 1e-05; kagg2dam = 0.005; kdisaggasyndam1 = 1e-08; kdisaggasyndam2 = 8e-09; kdisaggasyndam3 = 6e-09; kdisaggasyndam4 = 4e-09; kdisaggasyndam5 = 2e-09; kdisagguchl1dam1 = 1e-08; kdisagguchl1dam2 = 8e-09
kdisagguchl1dam3 = 6e-09; kdisagguchl1dam4 = 4e-09; kdisagguchl1dam5 = 2e-09; kaggSUB1 = 1e-12; kaggSUB2 = 1e-10; kdisaggSUB1 = 1e-08; kdisaggSUB2 = 8e-09; kdisaggSUB3 = 6e-09; kdisaggSUB4 = 4e-09; kdisaggSUB5 = 2e-09; kproteff = 1